Occupational Diseases
Organism: Homo sapiens
Source: DisGeNet, disease

Members (11):
- ALB, CARD8, CYP1A1, CYP2D6, ERCC2, MPO, NQO1, PON1, TGFB1, TIMP2, XRCC1